Pathway figure: HLA class II-restricted helper CD4+ T cell responses can prolong CD8+ CTL activity
Paper: Prostate Cancer Immunotherapy: Exploiting the HLA Class II Pathway in Vaccine Design. Bently P Doonan, et al. J Clin Cell Immunol. 2015 Aug;6(4):351. PMC4721631, F2
Candidate Homo sapiens genes, from OCR of the figure and alias matching: CD8A, CD4, CD8B

Caption: HLA class II-restricted helper CD4+ T cell responses can prolong CD8+ CTL activity. (A) CD8+ T cells recognize HLA class I-peptide complexes on tumor cells and directly kill cancer cells, reducing tumor burden. However, this reaction is not sustained for very long and the remaining tumor mass may continue to divide and progress. (B) Tumor cells that express HLA class II proteins or are induced to express class II proteins, can stimulate CD4+ T cells resulting in prolonged CD8+ CTL response and sustained tumor killing through the release of cytokines and immune stimulatory molecules.
